Angpt4 (MGI:MGI:1336887)
GO-CAM causal activity model. Organism: Mus musculus.

Annotated activities:
- Angpt4 acts causally upstream of or within endoderm development [author statement supported by traceable reference: PMID 10051567]
- Angpt4 acts causally upstream of or within Notch signaling pathway [direct assay: PMID 23117660]
- Angpt4 has vascular endothelial growth factor receptor binding [author statement supported by traceable reference: PMID 10051567]